EC 3.2.1.15: endo-polygalacturonase

Reaction catalysed:
- (1,4-alpha-D-galacturonosyl)n+m + H2O = (1,4-alpha-D-galacturonosyl)n + (1,4-alpha-D-galacturonosyl)m
Other names: pectinase; pectin depolymerase; polygalacturonase
Comments:
- The enzyme catalyzes the random hydrolysis of (1->4)-alpha-D-galactosiduronic linkages in pectate and other galacturonans.
- Different forms of the enzyme have different tolerances to methyl esterification of the substrate.
Class: Hydrolases (EC 3.-.-.-) > Glycosylases (EC 3.2.-.-) > Glycosidases, i.e. enzymes hydrolyzing O- and S-glycosyl compounds (EC 3.2.1.-)

Swiss-Prot proteins (92 in 54 organisms):
- Actinidia deliciosa (Kiwi): P35336
- Agrobacterium tumefaciens: pgl (P27644)
- Arabidopsis thaliana (Mouse-ear cress): ADPG1 (O23147), ADPG2 (Q8RY29), At3g15720 (Q9LW07), At1g48100 (Q949Z1), At1g80170 (Q94AJ5), At2g43860 (O22818), QRT2 (Q9SFB7), QRT3 (O49432)
- Aspergillus aculeatus: pgaI (O74213), pgaII (Q70HJ4), pgaC (Q70HJ3)
- Aspergillus awamori (Black koji mold): pgaII (Q9P359), pgaA (Q9P358)
- Aspergillus clavatus (strain ATCC 1007 / CBS 513.65 / DSM 816 / NCTC 3887 / NRRL 1 / QM 1276 / 107): pgaI (A1CIV8)
- Aspergillus fischeri (strain ATCC 1020 / DSM 3700 / CBS 544.65 / FGSC A1164 / JCM 1740 / NRRL 181 / WB 181) (Neosartorya fischeri): pgaA (A1CVV8), pgaB (A1DAQ2), pgaD (A1DBR6), NFIA_008150 (A1D145)
- Aspergillus flavus (strain ATCC 200026 / FGSC A1120 / IAM 13836 / NRRL 3357 / JCM 12722 / SRRC 167): pgaI (B8N8M2), pgaB (B8N7Z8), pgaD (B8MW78)
- Aspergillus flavus (strain ATCC MYA-384 / AF70): pgaA (P41749), pgaB (P41750)
- Aspergillus fumigatus (strain ATCC MYA-4609 / CBS 101355 / FGSC A1100 / Af293) (Neosartorya fumigata): pgaA (Q4WQT2), pgaB (Q4WBE1), AFUA_1G17220 (Q4WR80)
- Aspergillus fumigatus (strain CBS 144.89 / FGSC A1163 / CEA10) (Neosartorya fumigata): pgaA (B0Y4Z4), pgaB (B0YAH0), AFUB_016610 (B0XPA1)
- Aspergillus kawachii (White koji mold) (Aspergillus awamori var. kawachi): pgaB (Q1HAY5)
- Aspergillus kawachii (strain NBRC 4308) (White koji mold) (Aspergillus awamori var. kawachi): pgaII (Q8NK98), pgaA (Q8NK99)
- Aspergillus nidulans (strain FGSC A4 / ATCC 38163 / CBS 112.46 / NRRL 194 / M139) (Emericella nidulans): pgaB (Q5B508), pgaD (Q5AYH4), AN8327 (Q5ATQ3)
- Aspergillus niger: pgaI (P26213), P0CU55, pgaA (Q9P4W4), pgaB (Q9P4W3), pgaC (Q12554), pgaD (Q9P4W2), pgaE (O42809)
- Aspergillus niger (strain ATCC 1015 / CBS 113.46 / FGSC A1144 / LSHB Ac4 / NCTC 3858a / NRRL 328 / USDA 3528.7): pgaII (P26214)
- Aspergillus niger (strain ATCC MYA-4892 / CBS 513.88 / FGSC A1513): pgaI (A2QAH3), pgaII (A2R5S4), pgaA (A2R8F8), pgaB (A2QCV8), pgaC (A2QL39), pgaD (A2QTU0), pgaE (A2QBB6)
- Aspergillus oryzae (strain ATCC 42149 / RIB 40) (Yellow koji mold): pgaI (Q2UHL4), pgaB (P35335), pgaD (Q2UT29)
- Aspergillus parasiticus: pgaA (P49575)
- Aspergillus terreus (strain NIH 2624 / FGSC A1156): pgaI (Q0CMU3)
- Aspergillus tubingensis: pgaII (P0CU54)
- Brassica napus (Rape): P35337
- Chamaecyparis obtusa (Hinoki false-cypress) (Retinospora obtusa): Q7M1E7
- Cochliobolus carbonum (Maize leaf spot fungus) (Bipolaris zeicola): PGN1 (P26215)
- Colletotrichum lindemuthianum (Bean anthracnose fungus) (Glomerella lindemuthiana): PG1 (Q00446)
- Cryptomeria japonica (Japanese cedar) (Cupressus japonica): P43212
- Cupressus sempervirens (Italian cypress): C0HKB1
- Diaprepes abbreviatus (Citrus root weevil) (Curculio abbreviatus): P81179
- Fusarium fujikuroi (Bakanae and foot rot disease fungus) (Gibberella fujikuroi): PGA (Q07181)
- Gossypium barbadense (Sea Island cotton) (Hibiscus barbadensis): G9 (Q39766)
- Gossypium hirsutum (Upland cotton) (Gossypium mexicanum): G9 (Q39786)
- Juniperus ashei (Ozark white cedar): JNA2 (Q9FY19)
- Malus domestica (Apple) (Pyrus malus): P48978
- Medicago sativa (Alfalfa): Q40312
- Nicotiana tabacum (Common tobacco): PG1 (Q05967)
- Pectobacterium carotovorum subsp. carotovorum (Erwinia carotovora subsp. carotovora): peh (P18192)
- Pectobacterium parmentieri: pehA (P26509)
- Penicillium digitatum (Green mold): PG1 (Q9Y718)
- Penicillium expansum (Blue mold rot fungus): PEPG1 (O59925)
- Penicillium griseoroseum: PGG1 (O93883)
- Penicillium janthinellum (Penicillium vitale): O42824
- Penicillium olsonii: PG1 (Q9Y834), PG2 (Q9Y833)
- Persea americana (Avocado): Q02096
- Phaedon cochleariae (Mustard beetle): O97400
- Prunus persica (Peach) (Amygdalus persica): P48979
- Ralstonia nicotianae (strain ATCC BAA-1114 / GMI1000) (Ralstonia solanacearum): pglA (P58598)
- Ralstonia solanacearum (Pseudomonas solanacearum): pglA (P20041)
- Saccharomyces cerevisiae (strain ATCC 204508 / S288c) (Baker's yeast): PGU1 (P47180)
- Sclerotinia sclerotiorum (White mold) (Whetzelinia sclerotiorum): PG1 (Q12708)
- Sclerotinia sclerotiorum (strain ATCC 18683 / 1980 / Ss-1) (White mold) (Whetzelinia sclerotiorum): PG1 (A7EXV2)
- Solanum lycopersicum (Tomato) (Lycopersicon esculentum): PG2 (P05117)
- Thermochaetoides thermophila (strain DSM 1495 / CBS 144.50 / DAOM 24625 / IMI 039719) (Chaetomium thermophilum): CTendo45 (G0SF22)
- Verticillium dahliae (strain VdLs.17 / ATCC MYA-4575 / FGSC 10137) (Verticillium wilt): EPG1 (G2X495)
- Vitis vinifera (Grape): GSVIVT00026920001 (A7PZL3)
